CIDEC (cell death-inducing DFFA-like effector c)
Signalling relations curated in SPIKE. Organism: Homo sapiens.

Upstream: PPARA activates (+) CIDEC by transcription regulation [Qu 2010, PMID 20813756]